Organism: Staphylococcus haemolyticus JCSC1435
Source: RegPrecise 3
Regulator type: Transcription factor
Regulation mode: repressor
Size: 7 genes in 3 operons
Method: comparative genomics reconstruction; positions are relative to the first gene's start codon

Regulated operons:
- yhfT-yhfS-SA0535-SA0536. Site: AATGTTAACATAATATAAAATAAAGTTAACATT at -55 (score 7.6). Genes: yhfT (SH2418): putative long chain fatty acid-CoA ligase; yhfS (SH2417): putative acetyl-CoA c-acetyltransferase; SA0535 (SH2416): hypothetical protein; SA0536 (SH2415): hypothetical protein.
- bioY-SA2076. Site: AATGTAAACTTTTTATTTTATAAAGTTTACATT at -69 (score 8.2). Genes: bioY (SH0770): biotin transporter BioY; SA2076 (SH0771): putative acetyltransferase.
- bioB. Site: AATGTAAACTTATTTATATATAAAGTTTACATT at -75 (score 8). Genes: bioB (SH0269): biotin synthase.

Regulon: BirA regulon
Biological process: Biotin biosynthesis
Effector: Biotin
Regulator family: BirA
Regulator locus tag: SH1456
Regulog: BirA - Staphylococcaceae
